3-Butynoate (cpd03663) in ModelSEED biochemistry

formula C4H3O2, charge -1, mass 83.0; SMILES C#CCC(=O)[O-]; InChIKey KKAHGSQLSTUDAV-UHFFFAOYSA-M

Synonyms: But-3-ynoate; but-3-ynoate

KEGG C06144; ChEBI 62211

Formed in:
- Acetoacetate => H2O + 3-Butynoate (rxn00996, EC 4.2.1.27)
- H2O + NAD + 3-Butyn-1-al => NADH + 2 H+ + 3-Butynoate (rxn03468, EC 1.2.1.3)
- H2O + Pyrroloquinoline-quinone + 3-Butyn-1-al => H+ + PQQH2 + 3-Butynoate (rxn03469, EC 1.2.99.3)